FCN2
Organism: Homo sapiens
Protein name: Ficolin-2

Receptors in cell-cell communication lists:
LRP1 (Prolow-density lipoprotein receptor-related protein 1): listed by CellTalkDB, ConnectomeDB2025, LIANA consensus, LRdb, NicheNet v2, OmniPath ligrecextra, Ramilowski 2015, connectomeDB2020, iTALK; secreted ligand; literature supported; PMID 21054788
TLR4 (Toll-like receptor 4): listed by ConnectomeDB2025; PMID 28844702